MNXR171130: (19E)-geissoschizine oxidase

Reaction: reduced [NADPH--hemoprotein reductase] + (19E)-geissoschizine + O2 = oxidized [NADPH--hemoprotein reductase] + akuammicine + formate + H2O
Not balanced or not checked.
Compounds:
- reduced [NADPH--hemoprotein reductase] (MNXM1090405; rheaG:11964)
- (19E)-geissoschizine (MNXM733705; chebi:17037), C21H24N2O3, charge 0, SMILES C/C=C1/CN2CCC3=C(NC4=CC=CC=C43)[C@@H]2C[C@@H]1/C(=C/O)C(=O)OC
- O2 (MNXM735438; chebi:15379), O2, charge 0, SMILES O=O
- oxidized [NADPH--hemoprotein reductase] (MNXM1090406; rheaG:11965)
- akuammicine (MNXM1363728; chebi:142754), C20H23N2O2, charge 1, SMILES C/C=C1/C[NH+]2CC[C@]34C5=CC=CC=C5NC3=C(C(=O)OC)[C@H]1C[C@H]24
- formate (MNXM39; chebi:15740), CHO2, charge -1, SMILES [H]C(=O)[O-]
- H2O (WATER; mnx:WATER), H2O, charge 0, SMILES [H]O[H]
EC numbers: 1.14.19.80 ((19E)-geissoschizine oxidase)

The same reaction in each source database:
- Rhea 58520: (19E)-geissoschizine + reduced [NADPH--hemoprotein reductase] + O2 = akuammicine + formate + oxidized [NADPH--hemoprotein reductase] + H2O + H(+)
